RHEA:22024: trimethylamine-N-oxide reductase

Enzyme classification: EC 1.7.2.3, trimethylamine-N-oxide reductase
Equation: trimethylamine + NAD(+) + H2O = trimethylamine N-oxide + NADH + 2 H(+)
Left side:
- trimethylamine [trimethylammonium]: CHEBI:58389; formula C3H10N, charge 1; SMILES C[NH+](C)C
- NAD(+) [NAD(1−)]: CHEBI:57540; formula C21H26N7O14P2, charge -1; SMILES NC(=O)c1ccc[n+]([C@@H]2O[C@H](COP(=O)([O-])OP(=O)([O-])OC[C@H]3O[C@@H](n4cnc5c(N)ncnc54)[C@H](O)[C@@H]3O)[C@@H](O)[C@H]2O)c1
- H2O [water]: CHEBI:15377; formula H2O, charge 0; SMILES O
Right side:
- trimethylamine N-oxide: CHEBI:15724; formula C3H9NO, charge 0; SMILES C[N+](C)(C)[O-]
- NADH [NADH(2−)]: CHEBI:57945; formula C21H27N7O14P2, charge -2; SMILES NC(=O)C1=CN([C@@H]2O[C@H](COP(=O)([O-])OP(=O)([O-])OC[C@H]3O[C@@H](n4cnc5c(N)ncnc54)[C@H](O)[C@@H]3O)[C@@H](O)[C@H]2O)C=CC1
- 2 x H(+) [hydron]: CHEBI:15378; formula H, charge 1; SMILES [H+]
Reaction SMILES (left to right): C[NH+](C)C.NC(=O)C1=CC=C[N+]([C@@H]2O[C@H](COP(=O)([O-])OP(=O)([O-])OC[C@H]3O[C@@H](N4C=NC5=C4N=CN=C5N)[C@H](O)[C@@H]3O)[C@@H](O)[C@H]2O)=C1.[H]O[H]>>C[N+](C)(C)[O-].NC(=O)C1=CN([C@@H]2O[C@H](COP(=O)([O-])OP(=O)([O-])OC[C@H]3O[C@@H](N4C=NC5=C4N=CN=C5N)[C@H](O)[C@@H]3O)[C@@H](O)[C@H]2O)C=CC1.[H+].[H+]
Status: approved, chemically balanced.
Cross-references: KEGG R02559

Literature: PMID:4286289
